Automatic matches of the figure's words to Homo sapiens gene names (unchecked): ERBB2, C3, C9

Caption: Possible molecular mechanisms by which α-TOS overcomes the resistance of erbB2-expressing cells to apoptosis and sensitizes them to hrTRAIL-induced apoptosis. Expression of erbB2 leads to the activation of the central survival protein, Akt. The kinase then activates a variety of substrates, including NFκB, which causes increased expression of the caspase inhibitor, FLIP, and IAPs, which inhibit both death receptor-mediated (extrinsic) or mitochondria-dependent (intrinsic) apoptosis. We propose that α-TOS suppresses the activation of NFκB by a mechanism that may include the inhibition of erbB2, PI3K, or Akt activation. This inhibition results in the decreased expression of FLIP and IAPs and in the initiation of apoptotic signaling by α-TOS and the sensitization of cells to hrTRAIL-mediated apoptosis. C3, C8, and C9: caspase 3, caspase 8, and caspase 9, respectively.
Paper: α-Tocopheryl succinate induces apoptosis in erbB2-expressing breast cancer cell via NF-κB pathway. Xiu-fang Wang, et al. Acta Pharmacol Sin. 2010 Dec;31(12):1604-1610. PMC4002948, F7
Pathway figure: Possible molecular mechanisms by which Alpha-TOS overcomes the resistance of erbB2-expressing cells to apoptosis and sensitizes them to hrTRAIL-induced apoptosis
